MNXR203552: reaction in the MetaNetX namespace

Reaction: 2 reduced [adrenodoxin] (MNXM1091352) + 2,22,25-trideoxyecdysone (MNXM6663) + O2 (MNXM735438) = 2 oxidized [adrenodoxin] (MNXM1091353) + 2,22-dideoxyecdysone (MNXM6852) + H2O (WATER)
Not balanced or not checked.
Compounds:
- reduced [adrenodoxin] (MNXM1091352; rheaG:9998)
- 2,22,25-trideoxyecdysone (MNXM6663; chebi:19290), C27H44O3, charge 0, SMILES CC(C)CCC[C@@H](C)[C@H]1CC[C@@]2(O)C3=CC(=O)[C@@H]4C[C@@H](O)CC[C@]4(C)[C@H]3CC[C@]12C
- O2 (MNXM735438; chebi:15379), O2, charge 0, SMILES O=O
- oxidized [adrenodoxin] (MNXM1091353; rheaG:9999)
- 2,22-dideoxyecdysone (MNXM6852; chebi:80530), C27H44O4, charge 0, SMILES C[C@H](CCCC(C)(C)O)[C@H]1CC[C@@]2(O)C3=CC(=O)[C@@H]4C[C@@H](O)CC[C@]4(C)[C@H]3CC[C@]12C
- H2O (WATER; mnx:WATER), H2O, charge 0, SMILES [H]O[H]

The same reaction in each source database:
- Rhea 82347: 2,22,25-trideoxyecdysone + 2 reduced [adrenodoxin] + O2 + 2 H(+) = 2,22-dideoxyecdysone + 2 oxidized [adrenodoxin] + H2O
